Pivotal functions of the molecules in heme metabolic pathway in inflammation
Heme Catabolic Pathway in Inflammation and Immune Disorders. Bing Wu, et al. Front Pharmacol. 2019;10:825. PMC6667928, F2

Pivotal functions of the molecules in heme metabolic pathway in inflammation. Free heme is transported by an unknown transporter into intracellular side. Heme can activate spleen tyrosine kinase (Syk) and subsequently induce reactive oxygen species (ROS) generation. Furthermore, heme can activate Toll-like receptor4 (TLR4) inducing ROS production dependent on NADPH oxidase and promoting proinflammatory cytokines [e.g., tumor necrosis factor-α (TNF-α)] generation. HO-1 have immunomodulatory effects in dendritic cells (DCs), antigen-presenting cells (APCs) and regulatory T cells. In heme metabolic pathway, the end product ferrous iron (Fe2+) is proinflammatory and could be sequestered by iron storage protein ferritin. The ferritin inhibits interleukin-2 (IL-2) and IgG production. In addition, it is involved in mitogen-activated protein kinase (MAPK) signaling pathway. CO downregulates the production of proinflammatory cytokines (e.g., TNF-α, IL-6) and upregulates the anti-proinflammatory cytokines (e.g., IL-10) relating to MAPK signaling pathway. CO inhibits ROS generation and regulates inflammasome activation followed by impacting IL-1β maturation and secretion. Of note, CO could augment the interaction between caveolin-1 (cav-1) and TLR4 suppressing TLR4-mediated signaling. BV/BR exerts anti-inflammatory and anti-oxidant effects about innate and adaptive immunity. The production of pro-inflammatory cytokine TNF-α can be secreted into extracellular side. TNF-α binds to its receptor inducing necrosis mediated by receptor-interacting protein (RIP1/3).

Text mining of the figure suggests these Homo sapiens genes: TLR4, CAV1, SYK, APCS, NLRP3
